A pathway in Homo sapiens.

Interactions:
- (Neuregulin (NRG1), EGF, IGF-I (IGF1)) leads to RTKs
- RTKs leads to RAS:RAC1:ROH complex (inhibited by PLA2 (PLA2G2A))
- RTKs leads to PLC
- RTKs leads to PI3K
- RAS:RAC1:ROH complex leads to RAF1
- RAS:RAC1:ROH complex leads to MAPKKK (MAP3K1)
- RAS:RAC1:ROH complex leads to PI3K
- RAF1 leads to MEK2 (MAP2K2):MEK1 (MAP2K1) complex
- MEK2 (MAP2K2):MEK1 (MAP2K1) complex leads to ERK1 (MAPK3):ERK2 (MAPK1) complex
- ERK1 (MAPK3):ERK2 (MAPK1) complex leads to NFAT (NFATC2) [nucleus]
- ERK1 (MAPK3):ERK2 (MAPK1) complex leads to Transcription factors [nucleus]
- MAPKKK (MAP3K1) leads to MEK5 (MAP2K5)
- MEK5 (MAP2K5) leads to ERK5 (MAPK7)
- ERK5 (MAPK7) leads to Transcription factors [nucleus]
- PI3K leads to PDK1 (PDPK1)
- PDK1 (PDPK1) leads to (AKT1, AKT2)
- (AKT1, AKT2) inhibits Transcription factors [nucleus]
- (AKT1, AKT2) inhibits GSK3-beta (GSK3B)
- (AKT1, AKT2) leads to mTOR
- GSK3-beta (GSK3B) inhibits Transcription factors [nucleus]
- mTOR leads to Protein Synthesis
- PLC leads to Ins(1,4,5)P3
- PLC leads to DAG
- Ins(1,4,5)P3 leads to Ca²⁺
- Ca²⁺ leads to Calcineurin (PPP3CA)
- Ca²⁺ leads to PKC (PRKCA)
- Ca²⁺ leads to Calmodulin (CALM1)
- Calcineurin (PPP3CA) leads to NFAT (NFATC2)
- NFAT (NFATC2) leads to NFAT (NFATC2) [nucleus] (inhibited by p38 (MAPK14), JNK (MAPK8), GSK3-beta (GSK3B))
- PKC (PRKCA) leads to PKD (PRKD1)
- PKC (PRKCA) leads to Cellular Proteins
- PKC (PRKCA) leads to (HDAC 4 (HDAC4), HDAC 7 (HDAC7), HDAC 5 (HDAC5), HDAC 9 (HDAC9))
- PKD (PRKD1) leads to (HDAC 4 (HDAC4), HDAC 7 (HDAC7), HDAC 5 (HDAC5), HDAC 9 (HDAC9))
- (HDAC 4 (HDAC4), HDAC 7 (HDAC7), HDAC 5 (HDAC5), HDAC 9 (HDAC9)) inhibits MEF2 (MEF2A) [nucleus]
- (HDAC 4 (HDAC4), HDAC 7 (HDAC7), HDAC 5 (HDAC5), HDAC 9 (HDAC9)) leads to (HDAC 4 (HDAC4), HDAC 7 (HDAC7), HDAC 5 (HDAC5), HDAC 9 (HDAC9)) (dashed line)
- Calmodulin (CALM1) leads to CaMK (CAMK2D)
- CaMK (CAMK2D) leads to (HDAC 4 (HDAC4), HDAC 7 (HDAC7), HDAC 5 (HDAC5), HDAC 9 (HDAC9))
- DAG leads to PKC (PRKCA)
- (ANP (NPPA), BNP) -- GC-A (GUCA1A)
- GC-A (GUCA1A) leads to cGMP
- cGMP leads to PKG-I (PRKG1)
- PKG-I (PRKG1) inhibits NFAT (NFATC2)
- (Endo-1, Ang-II, Catecholamines) -- GPCR
- GPCR leads to PLC
- FGF (FGF2) leads to FGFR (FGFR2)
- FGFR (FGFR2) leads to RAS:RAC1:ROH complex
- Stress leads to MAPKKKK (MAP4K1)
- Stress leads to MAPKKK (MAP3K1)
- MAPKKKK (MAP4K1) leads to MAPKKK (MAP3K1)
- MAPKKK (MAP3K1) leads to MEK4 (MAP2K4):MEK7 (MAP2K7) complex
- MEK4 (MAP2K4):MEK7 (MAP2K7) complex leads to JNK (MAPK8)
- JNK (MAPK8) leads to Transcription factors [nucleus]
- MAPKKK (MAP3K1) leads to (MEK6 (MAP2K6), MEK3 (MAP2K3))
- (MEK6 (MAP2K6), MEK3 (MAP2K3)) leads to p38 (MAPK14)
- p38 (MAPK14) leads to Transcription factors [nucleus]
- TGF-beta (TGFB1) leads to TGFR/Activin (TGFBR1)
- TGFR/Activin (TGFBR1) leads to TAK1 (MAP3K7)
- TAK1 (MAP3K7) leads to MAPKKK (MAP3K1)
- Stretch leads to RAS:RAC1:ROH complex
- Stretch leads to MAPKKK (MAP3K1) (promoted by GPCR)
- Stretch leads to MAPKKK (MAP3K1)
- GPCR leads to PI3K
- TNF-alpha leads to TNFR (TNFRSF1A)
- TNFR (TNFRSF1A) leads to NIK (MAP3K14)
- NIK (MAP3K14) leads to IKK-beta (IKBKB)
- IKK-beta (IKBKB) leads to I-kappa-B (IKBKE):NF-kappa-B (NFKB1) complex
- I-kappa-B (IKBKE):NF-kappa-B (NFKB1) complex leads to NF-kappa-B (NFKB1) [nucleus]
- (CDK 7 (CDK7), CDK 9 (CDK9)) leads to Pol II [nucleus]

Genes and proteins (54): MAP3K14, MAP3K1, GUCA1A, FGFR2, MAP3K7, CALM1, PLA2G2A, PPP3CA, TGFBR1, TNFRSF1A, CAMK2D, MEF2A, PRKCA, PRKD1, NPPA, PRKG1, NFATC2, MAP4K1, MAPK8, RAC1, RAF1, MAP2K2, MAP2K1, MAPK3, MAPK1, MAP2K4, MAP2K7, MAPK7, MAP2K5, MAP2K6, MAP2K3, MAPK14, IKBKB, IKBKE, NFKB1, CDK7, CDK9, PDPK1, AKT1, AKT2, GSK3B, MTOR, TNF, TGFB1, NRG1, EGF, IGF1, FGF2, HDAC4, HDAC7, HDAC5, HDAC9, CHUK, IKBKG

Metabolites: Ca²⁺ (HMDB0000464), Ins(1,4,5)P3 (HMDB0001498), DAG (HMDB0007009), Ang-II (HMDB0001035), Catecholamines (CHEBI:33567), cGMP (HMDB0001314)

Pathway name: Cardiac hypertrophic response
Organism: Homo sapiens. WikiPathways WP2795.
Classified as: cardiac muscle cell; hypertrophic cardiomyopathy; hypertrophic cardiomyopathy pathway

Integrated schematic of the more extensively characterized intracellular signal-transduction pathways that coordinate the cardiac hypertrophic response.
During development and in response to physiological stimuli or pathological insults, the heart undergoes hypertrophic enlargement, which is characterized by an increase in the size of individual cardiac myocytes.

Proteins on this pathway have targeted assays available via the CPTAC Assay Portal.

Diagram labels: G alpha-q/alpha-11; G-beta-gamma; Nucleus
References:
- Heineke J et al. (2006) Regulation of cardiac hypertrophy by intracellular signalling pathways. Nat Rev Mol Cell Biol. PMID 16936699